IMP biosynthesis via de novo pathway in Listeria monocytogenes serotype 4a (strain HCC23)

Class: Purine metabolism

Sub-pathway: 5-amino-1-(5-phospho-D-ribosyl)imidazole from N(2)-formyl-N(1)-(5-phospho-D-ribosyl)glycinamide
Step 1 of 2: Phosphoribosylformylglycinamidine synthase subunit PurL, gene purL (LMHCC_0795), UniProt B8DDY8, EC 6.3.5.3
  N(2)-formyl-N(1)-(5-phospho-beta-D-ribosyl)glycinamide + L-glutamine + ATP + H2O = 2-formamido-N(1)-(5-O-phospho-beta-D-ribosyl)acetamidine + L-glutamate + ADP + phosphate + H(+) [RHEA:17129]
  Location: Cytoplasm
  Function: Part of the phosphoribosylformylglycinamidine synthase complex involved in the purines biosynthetic pathway. Catalyzes the ATP-dependent conversion of formylglycinamide ribonucleotide (FGAR) and glutamine to yield formylglycinamidine ribonucleotide (FGAM) and glutamate. The FGAM synthase complex is composed of three subunits. PurQ produces an ammonia molecule by converting glutamine to glutamate. PurL transfers the ammonia molecule to FGAR to form FGAM in an ATP-dependent manner. PurS interacts with PurQ and PurL and is thought to assist in the transfer of the ammonia molecule from PurQ to PurL.
  Evidence for the pathway: by sequence model
Step 1 of 2: Phosphoribosylformylglycinamidine synthase subunit PurQ, gene purQ (LMHCC_0794), UniProt B8DDY7, EC 6.3.5.3, 3.5.1.2
  N(2)-formyl-N(1)-(5-phospho-beta-D-ribosyl)glycinamide + L-glutamine + ATP + H2O = 2-formamido-N(1)-(5-O-phospho-beta-D-ribosyl)acetamidine + L-glutamate + ADP + phosphate + H(+) [RHEA:17129]
  L-glutamine + H2O = L-glutamate + NH4(+) [RHEA:15889]
  Location: Cytoplasm
  Evidence for the pathway: by sequence model
Step 2 of 2: Phosphoribosylformylglycinamidine cyclo-ligase, gene purM (LMHCC_0797), UniProt B8DDZ0, EC 6.3.3.1
  2-formamido-N(1)-(5-O-phospho-beta-D-ribosyl)acetamidine + ATP = 5-amino-1-(5-phospho-beta-D-ribosyl)imidazole + ADP + phosphate + H(+) [RHEA:23032]
  Location: Cytoplasm
  Evidence for the pathway: by sequence model

Sub-pathway: 5-amino-1-(5-phospho-D-ribosyl)imidazole-4-carboxamide from 5-amino-1-(5-phospho-D-ribosyl)imidazole-4-carboxylate
Step 1 of 2: Phosphoribosylaminoimidazole-succinocarboxamide synthase, gene purC (LMHCC_0792), UniProt B8DDY5, EC 6.3.2.6
  5-amino-1-(5-phospho-D-ribosyl)imidazole-4-carboxylate + L-aspartate + ATP = (2S)-2-[5-amino-1-(5-phospho-beta-D-ribosyl)imidazole-4-carboxamido]succinate + ADP + phosphate + 2 H(+) [RHEA:22628]
  Evidence for the pathway: by sequence model

Sub-pathway: 5-formamido-1-(5-phospho-D-ribosyl)imidazole-4-carboxamide from 5-amino-1-(5-phospho-D-ribosyl)imidazole-4-carboxamide (10-formyl THF route)
Step 1 of 1: Bifunctional purine biosynthesis protein PurH, gene purH (LMHCC_0799), UniProt B8DDZ2, EC 2.1.2.3, 3.5.4.10
  (6R)-10-formyltetrahydrofolate + 5-amino-1-(5-phospho-beta-D-ribosyl)imidazole-4-carboxamide = 5-formamido-1-(5-phospho-D-ribosyl)imidazole-4-carboxamide + (6S)-5,6,7,8-tetrahydrofolate [RHEA:22192]
  IMP + H2O = 5-formamido-1-(5-phospho-D-ribosyl)imidazole-4-carboxamide [RHEA:18445]
  Evidence for the pathway: by sequence model

Sub-pathway: IMP from 5-formamido-1-(5-phospho-D-ribosyl)imidazole-4-carboxamide
Step 1 of 1: Bifunctional purine biosynthesis protein PurH, gene purH (LMHCC_0799), UniProt B8DDZ2, EC 2.1.2.3, 3.5.4.10
  (6R)-10-formyltetrahydrofolate + 5-amino-1-(5-phospho-beta-D-ribosyl)imidazole-4-carboxamide = 5-formamido-1-(5-phospho-D-ribosyl)imidazole-4-carboxamide + (6S)-5,6,7,8-tetrahydrofolate [RHEA:22192]
  IMP + H2O = 5-formamido-1-(5-phospho-D-ribosyl)imidazole-4-carboxamide [RHEA:18445]
  Evidence for the pathway: by sequence model
